A drug

[Properties]
  Formula: C20H23NO4
  Exact mass: 341.1627
  Mol weight: 341.40

[Efficacy]
  Analgesic (narcotic), Antitussive

This drug is Thebacon (INN).
KEGG drug D07386

[Classification]
  Anatomical Therapeutic Chemical (ATC) classification > R RESPIRATORY SYSTEM > R05 COUGH AND COLD PREPARATIONS > R05D COUGH SUPPRESSANTS, EXCL. COMBINATIONS WITH EXPECTORANTS > R05DA Opium alkaloids and derivatives > R05DA10 Thebacon
  Narcotics and psychotropics in Japan [br08308.html] > Narcotics by Control Act Article 2 Table 1 (76 substances)

[Comment]
  Opium alkaloid
  ATC code: R05DA10
  Chemical structure group: DG01079

[Cross-references]
  CAS: 466-90-0
  PubChem: 51091722
  LigandBox: D07386
  NIKKAJI: J5.903J
